1,6-anhydro-N-acetylmuramate degradation in Idiomarina loihiensis (strain ATCC BAA-735 / DSM 15497 / L2-TR)

Class: Amino-sugar metabolism

Member: Anhydro-N-acetylmuramic acid kinase, gene anmK (IL2238), UniProt Q5QVP3, EC 2.7.1.170
  1,6-anhydro-N-acetyl-beta-muramate + ATP + H2O = N-acetyl-D-muramate 6-phosphate + ADP + H(+) [RHEA:24952]
  Function: Catalyzes the specific phosphorylation of 1,6-anhydro-N-acetylmuramic acid (anhMurNAc) with the simultaneous cleavage of the 1,6-anhydro ring, generating MurNAc-6-P. Is required for the utilization of anhMurNAc either imported from the medium or derived from its own cell wall murein, and thus plays a role in cell wall recycling.
  Evidence for the pathway: by sequence model
